N-acetylmuramate degradation in Francisella tularensis subsp. novicida (strain ATCC 15482 / CCUG 33449 / U112)

Class: Amino-sugar metabolism

Member: N-acetylmuramic acid 6-phosphate etherase, gene murQ (FTN_1504), UniProt A0Q804, EC 4.2.1.126
  N-acetyl-D-muramate 6-phosphate + H2O = N-acetyl-D-glucosamine 6-phosphate + (R)-lactate [RHEA:26410]
  Evidence for the pathway: by sequence model
